Organism: Homo sapiens
Source: CORUM
Cell line: nuclear extracts from SW620 cells
Purification: coimmunoprecipitation
Reference: PMID 22371484

Subunits (2):
- THAP11 (THAP domain containing 11): THAP domain-containing protein 11
- HCFC1 (host cell factor C1): Host cell factor 1

Complex: HCF1-THAP11 complex
THAP11 is highly expressed in human colon cancers, both primary tumors and metastases (PMID:22371484).
Synonyms: THAP11-HCF1 complex
Functions: regulation of cell growth; DNA binding; nucleus
